Organism: Escherichia coli K-12

Reactions catalysed:
 a peptidoglycan dimer (meso-diaminopimelate containing) => D-Alanine + a peptidoglycan with D,D cross-links (meso-diaminopimelate containing)

Function:
Involved in penicillin binding. Cell wall formation; PBP-2 is responsible for the determination of the rod shape of the cell. Its synthesize cross- linked peptidoglycan from the lipid intermediates.

Enzyme or complex: cell shape; peptidoglycan synthetase; penicillin-binding protein 2 (Penicillin-binding protein 2, mrdA, UniProt P0AD65)